Tas2r102 (MGI:MGI:2681171)
GO-CAM causal activity model. Organism: Mus musculus.

Annotated activities:
- Tas2r102 acts causally upstream of or within detection of chemical stimulus involved in sensory perception of bitter taste [author statement supported by traceable reference: PMID 11854532]